Hippo in the Path to Heart Repair
Hippo in the Path to Heart Repair. James B. Papizan, et al. Circ Res. ;115(3):332-334. PMC4123127, F1

Inhibition of upstream targets in the Hippo pathway, or stimulation of YAP, , have proven to be an effective means to stimulate cardiomyocyte proliferation and enhance cardiac regeneration. Therefore, selective inhibitors of MST1/LATS1 or YAP agonists could be considered as therapeutics for cardiac repair.

Automatic matches of the figure's words to Homo sapiens gene names (unchecked): MST1, SAV1, LATS1, LATS2
